Characteristics of the cancer stem cell niche and therapeutic strategies
Characteristics of the cancer stem cell niche and therapeutic strategies. Feng Ju, et al. Stem Cell Res Ther. 2022;13:233. PMC9166529, F2

The hypoxic cancer stem cells (CSC) niches on CSC regulation. HIF-1α plays an important role in hypoxic process. Under normoxic conditions, HIF-1α is hydroxylated and inactivated by the function of poly1 hydroxylase domain-containing enzymes (PHDs) and Factor Inhibiting HIF (FIH1), and finally results in degradation. Under hypoxic conditions, both PHDs and FIH1 are inactivated, and HIF-1α stabilizes with the function of Reactive Oxygen Spices (ROS). HIF-1α could also be activated via activation of the PI-3 kinase/Akt-signaling pathway, which is induced by growth factor signaling. The stabilized HIF-1α translocates from cytoplasm to nucleus, where it dimerizes with HIF-1β and bind to Hypoxia Response Element (HRE). The heterodimer activates the downstream target genes transcription at these sites upon cofactor (CBP/p300) recruitment. These target genes in hypoxic niche, including Vascular Endothelial Growth Factor (VEGF), Glucose Transporter 1 (GLUT1), SOX2, Nanog and Octamer-binding Transcription Factor 4 (OCT4), may determine the fate of CSCs such as angiogenesis, self-renewal, tumorigenicity and induced therapy resistance

Candidate Homo sapiens genes, from OCR of the figure and alias matching: MTOR, SOX2, NANOG
